Tenofovir
Homo sapiens, Comparative Toxicogenomics Database, MeSH D000068698

Tenofovir affects the expression of mRNA:
- ACACB, HSD11B1, LIPE, NR3C1, PPARG (PMID 20032539)

Tenofovir results in increased expression of protein:
- CDKN1A, TP53 (PMID 31545371)
- BNIP3L (PMID 23640862)
- SIRT3 (PMID 27041070)

Tenofovir results in decreased activity of protein:
- CYP2C9, CYP2E1 (PMID 17162464)
- ABCB4 (PMID 28437613)

Tenofovir results in increased expression of mRNA:
- CCL20, CXCL8, NT5E (PMID 24205323)

Tenofovir results in increased secretion of protein:
- EDN1 (PMID 23640862)
- HAVCR1 (PMID 29738843)

Tenofovir affects the phosphorylation of protein:
- EIF2S1, MAPK8 (PMID 27041070)

Tenofovir affects the expression of protein:
- HSPD1, LONP1 (PMID 27041070)

Tenofovir results in decreased expression of mRNA:
- NT5M, TNF (PMID 24205323)

Tenofovir results in decreased phosphorylation of protein:
- NOS3 (PMID 23640862)

Interactions in context:
- Tenofovir results in increased expression of and results in increased secretion of CCL20 protein (PMID 24205323)
- [Emtricitabine co-treated with Tenofovir] results in increased expression of CDKN1A protein (PMID 31545371)
- Tenofovir promotes the reaction [Didanosine results in decreased expression of COX2 mRNA] (PMID 16940060)
- Tenofovir results in increased expression of and results in increased secretion of CXCL8 protein (PMID 24205323)
- coenzyme Q10 inhibits the reaction [Tenofovir results in increased secretion of EDN1 protein] (PMID 23640862)
- Tenofovir inhibits the reaction [Cidofovir results in increased secretion of HAVCR1 protein] (PMID 29738843)
- coenzyme Q10 inhibits the reaction [Tenofovir results in decreased phosphorylation of NOS3 protein] (PMID 23640862)
- [Emtricitabine co-treated with Tenofovir] results in decreased expression of PRKN protein (PMID 31545371)
- Probenecid inhibits the reaction [SLC22A6 protein results in increased susceptibility to Tenofovir] (PMID 23856525)
- SLC22A6 protein results in increased import of Tenofovir (PMID 29738843)
- SLC22A6 protein results in increased susceptibility to Tenofovir (PMID 23856525)
- SLC22A6 protein results in increased uptake of and results in increased susceptibility to Tenofovir (PMID 25448811)
- Tenofovir inhibits the reaction [SLC22A6 protein results in increased uptake of p-Aminohippuric Acid] (PMID 23856525)
- SLC22A8 protein results in increased import of Tenofovir (PMID 29738843)
- SLC22A8 protein results in increased susceptibility to Tenofovir (PMID 25448811)
- [Emtricitabine co-treated with Tenofovir] results in increased expression of TP53 protein (PMID 31545371)

Effects on cell and tissue processes:
- Probenecid inhibits the reaction [Tenofovir results in increased cell death], in Kidney Tubules, Proximal, Cells, Cultured (PMID 29738843)
- Tenofovir results in increased cell death, in Kidney Tubules, Proximal, Cells, Cultured (PMID 29738843)
- Tenofovir results in increased detection of oxidative stress, in Hep G2 Cells (PMID 27041070)
- Tenofovir results in decreased glomerular filtration, in Kidney Glomerulus (PMID 15627039)
- SLC22A6 protein promotes the reaction [Tenofovir results in increased positive regulation of cell death], in HEK293 Cells (PMID 25448811)
- SLC22A8 protein promotes the reaction [Tenofovir results in increased positive regulation of cell death], in HEK293 Cells (PMID 25448811)
- Tenofovir results in increased positive regulation of cell death, in HEK293 Cells (PMID 25448811)
- [Emtricitabine co-treated with Tenofovir] results in increased positive regulation of cellular senescence, in Aorta, Endothelial Cells, Cells, Cultured (PMID 31545371)
- Tenofovir results in increased positive regulation of cellular senescence, in Aorta, Endothelial Cells, Cells, Cultured (PMID 31545371)
